Relations of Homo sapiens CYP11B2 in Comparative Toxicogenomics Database, through Pathway Commons
This database curates links between chemicals and genes. Its gene-to-gene pairs are inferred by rule, often only because both genes are linked to the same chemical, so the cited papers may not show a direct effect.

CYP11B2 catalyses a step that follows the step catalysed by CYP17A1 [PMID 12783697, 14522586, 15555913, 15562394, 15640159, 16030167 and 3 more]; GSTA1 [PMID 12783697, 23650189]; GSTA3 [PMID 12783697, 18426392, 23650189]; HSD17B2 [PMID 12783697, 16054388]; HSD3B1 [PMID 12783697, 16054388]; LHB [PMID 12783697, 19439726, 22155568, 22872763, 23152920, 23433069]; TNF [PMID 12783697, 16030167].
CYP11B2 catalyses a step that precedes the step catalysed by ABCB1 [PMID 12525251, 12783697, 15731365, 16043663, 16054388, 19900470 and 2 more]; AGT [PMID 11549694, 12088862, 12525251, 12783697, 15731365, 16043663 and 8 more]; AKR1D1 [PMID 12783697, 25500266]; CGA [PMID 12783697, 19228890, 19603415, 19883722, 19921479, 21642635 and 3 more]; CGB3 [PMID 12783697, 26049154, 26377646]; CGB5 [PMID 12783697, 26049154, 26377646]; CGB8 [PMID 12783697, 26049154, 26377646]; CYP19A1 [PMID 11751016, 12783697, 16030167, 16054388, 16080194]; CYP1A1 [PMID 10975606, 12783697]; CYP2B6 [PMID 12464242, 12783697, 19833192]; CYP3A4 [PMID 2271712, 9047321, 11231118, 11377097, 12401345, 12433797 and 45 more]; CYP3A43 [PMID 12783697, 15548719]; CYP3A5 [PMID 12783697, 15383492, 15499178, 15845858, 15876487, 16012074 and 4 more]; CYP3A7 [PMID 12783697, 15845858]; CYP46A1 [PMID 12783697, 14640697]; DHRS11 [PMID 12783697, 30926317]; FLG [PMID 12783697, 30245359]; FSHB [PMID 12783697, 15781295, 19587329]; HSD17B2 [PMID 12783697, 16054388]; KCNJ5 [PMID 12525251, 12783697, 15731365, 16043663, 16054388, 19900470 and 2 more]; LHB [PMID 12783697, 17579202, 19440488, 22247282, 24398026, 24451217 and 3 more]; NPPA [PMID 2434734, 2931268, 12525251, 12783697, 15731365, 16043663 and 3 more]; NR1I3 [PMID 12783697, 32428594]; PRL [PMID 6643949, 12783697]; UGT2B15 [PMID 7835232, 12783697].
CYP11B2 catalyses a step that precedes the step catalysed by UGT2B17 [PMID 8798464, 12783697].
CYP11B2 changes the state of AR [PMID 9705896, 11956172, 12676605, 12783697, 12970580, 14565775 and 15 more]; CXCL8 [PMID 12783697, 27239218]; CYP3A4 [PMID 21384875]; ESR1 [PMID 11944962, 12676605, 12783697, 19913605, 21384875, 29162470 and 1 more]; ESR2 [PMID 12783697, 19913605, 31836225]; FSHB [PMID 12783697, 15535423, 16318399]; HSD11B1 [PMID 12783697, 25526675]; IGF1 [PMID 12783697, 16368782]; IGFBP3 [PMID 12783697, 16368782]; LHB [PMID 909588, 2685008, 12783697, 15535423, 15572414, 16318399]; NR1I2 [PMID 16054614, 21384875]; NR3C1 [PMID 11861974, 12525251, 12783697, 15705660, 15731365, 15774500 and 4 more]; NR3C2 [PMID 12525251, 12783697, 15362971, 15731365, 15761029, 16043663 and 8 more]; PGR [PMID 12783697, 25752796]; SHBG [PMID 12783697, 21384875, 25349334]; SLC39A9 [PMID 12783697, 31152826]; TNF [PMID 12783697, 27239218]; TRAF6 [PMID 12783697, 21384875, 29625166]; TSG101 [PMID 12525251, 12783697, 15731365, 16043663, 16054388, 19900470 and 2 more].
CYP11B2 controls consumption of 11-deoxycorticosterone [PMID 1594605, 1741400, 2592361, 9177280, 9360501, 9625333 and 4 more]; 11-deoxycortisol [PMID 1741400, 2592361, 9536209, 15743198, 19900470]; Methandrostenolone [PMID 22885098]; androst-4-ene-3,17-dione [PMID 12783697]; corticosterone [PMID 1594605, 2256920, 2592361, 9177280, 9360501, 9625333 and 4 more].
CYP11B2 controls production of 18-hydroxycortisol [PMID 15356073]; 18-oxocortisol [PMID 15356073]; Methandrostenolone [PMID 22885098]; aldosterone [PMID 1741400, 2256920, 2592361, 12525251, 12783697, 15731365 and 4 more]; corticosterone [PMID 1741400, 2592361, 21384875]; testosterone [PMID 12783697].
CYP11B2 has its expression controlled by AGT [PMID 19900470].
CYP11B2 is affected by 1,2,5,6,9,10-hexabromocyclododecane [PMID 25765474]; 18-hydroxydeoxycorticosterone [PMID 11549669]; 2,2',4,4',5,5'-hexachlorobiphenyl [PMID 20574914, 25765474]; 2,2',4,4'-Tetrabromodiphenyl ether [PMID 18248924, 25765474]; 2,3',4,4',5-Pentachlorobiphenyl [PMID 20574914]; 2,3,3',4,4',5-Hexachlorobiphenyl [PMID 16396990]; 2,3,7,8-tetrabromodibenzodioxine [PMID 17447562]; 2,3,7,8-tetrachlorodibenzodioxine [PMID 25765474]; 2,4,6-tribromophenol [PMID 17447562]; 2,4-dibromophenol [PMID 17447562]; 2,6-dibromophenol [PMID 17447562]; 2-(2-amino-3-methoxyphenyl)chromen-4-one [PMID 15666830]; 3,3',4,4',5-pentachlorobiphenyl [PMID 14962509, 15703266, 16216300, 16396990, 20574914, 25765474]; 3,3',4,4'-tetrachlorobiphenyl [PMID 16396990]; 3,4,5,3',4',5'-Hexachlorobiphenyl [PMID 16396990]; 4,4'-sulfonyldiphenol [PMID 31601247]; 4-(5,6,7,8-tetrahydroimidazo[1,5-a]pyridin-5-yl)benzonitrile [PMID 15743198, 15771425, 15985365, 21341743]; 4-bromophenyl 2,4-dibromophenyl ether [PMID 18248924]; 8-Br-cAMP [PMID 22079614, 34896276]; 9,9-bis(4-hydroxyphenyl)fluorene [PMID 35987080]; Acetyl tributyl citrate [PMID 28235592]; Bay-K-8644 [PMID 9139807]; Itraconazole; KN-93 [PMID 12193581]; Mibefradil [PMID 18331727].
CYP11B2 is affected by Mitotane [PMID 23696597]; N-acetyl-L-cysteine [PMID 25617244]; S3I-201 [PMID 25617244]; Triptolide [PMID 31557376]; acenaphthenes [PMID 16246562]; alternariol [PMID 23665424]; amoxicillin [PMID 17822730]; benidipine [PMID 18331727]; benzo[a]pyrene [PMID 15808406, 27901495]; benzofurans [PMID 17447562]; bifenthrin [PMID 34896276]; bisphenol A [PMID 25181051, 26751127]; bisphenol F [PMID 26751127]; bucladesine [PMID 35987080]; calmidazolium [PMID 12193581]; carbamazepine [PMID 19566492]; colforsin daropate hydrochloride [PMID 9888551, 16935330, 17080404, 19164467, 19900470, 21256172 and 5 more]; deoxynivalenol [PMID 22982764, 35307453]; dutasteride [PMID 17636412]; enniatin [PMID 25625232]; erythromycin A [PMID 17822730]; flame retardant [PMID 17447562, 18248924, 22446829]; fluorotelomer alcohol [PMID 20615422]; hexachlorocyclohexane [PMID 17080404]; hydroxyitraconazole.
CYP11B2 is affected by ketoconazole [PMID 15743198, 16935330]; methylmercury chloride [PMID 25765474]; mycotoxin [PMID 23665424]; naringin [PMID 22798349]; perflubron [PMID 25871633]; perfluorooctane-1-sulfonic acid [PMID 23074026, 25765474]; phorbol 13-acetate 12-myristate [PMID 15666830]; polychlorinated dibenzodioxine [PMID 16650473]; polychlorobiphenyl [PMID 16650473]; polycyclic arene [PMID 16650473]; posaconazole; potassium atom [PMID 9139807, 9888551, 12193581, 14642076]; potassium chloride [PMID 9584833, 18331727]; proanthocyanidin [PMID 26802905]; rotenone [PMID 25617244]; sodium arsenite [PMID 28589171]; torcetrapib [PMID 19164467, 20498617, 25617244, 28235592]; tributylstannane [PMID 25765474, 29549738]; triphenyltin analog [PMID 29549738]; tris(2-chloroethyl) phosphate [PMID 22446829]; valproic acid [PMID 19566492, 29154799].